Reaction: (2E,6E)-farnesyl-diphosphate diphosphate-lyase [cyclizing, (-)-epieremophilene-forming]
KEGG reaction R12261

## Equation
trans,trans-Farnesyl diphosphate <=> (-)-5-Epieremophilene + Diphosphate

## Compounds
  Diphosphate (C00013, H4P2O7)
  trans,trans-Farnesyl diphosphate (C00448, C15H28O7P2)
  (-)-5-Epieremophilene (C22045, C15H24)

## Enzymes
  (-)-5-epieremophilene synthase (EC 4.2.3.199)

## Orthologs
  (-)-5-epieremophilene synthase (STPS, K23173)

## Cross-references
  RHEA: 58171
